L-tryptophan biosynthesis in Afipia carboxidovorans (strain ATCC 49405 / DSM 1227 / KCTC 32145 / OM5) (Oligotropha carboxidovorans)

Class: Amino-acid biosynthesis

Sub-pathway: L-tryptophan from chorismate
Step 2 of 5: Anthranilate phosphoribosyltransferase, gene trpD (OCAR_6304), UniProt B6JG28, EC 2.4.2.18
  N-(5-phospho-beta-D-ribosyl)anthranilate + diphosphate = 5-phospho-alpha-D-ribose 1-diphosphate + anthranilate [RHEA:11768]
  Cofactors: Mg(2+)
  Function: Catalyzes the transfer of the phosphoribosyl group of 5-phosphorylribose-1-pyrophosphate (PRPP) to anthranilate to yield N-(5'-phosphoribosyl)-anthranilate (PRA).
  Evidence for the pathway: by sequence model
Step 3 of 5: N-(5'-phosphoribosyl)anthranilate isomerase, gene trpF (OCAR_4476), UniProt B6JCP1, EC 5.3.1.24
  N-(5-phospho-beta-D-ribosyl)anthranilate = 1-(2-carboxyphenylamino)-1-deoxy-D-ribulose 5-phosphate [RHEA:21540]
  Evidence for the pathway: by sequence model
Step 4 of 5: Indole-3-glycerol phosphate synthase, gene trpC (OCAR_6305), UniProt B6JG29, EC 4.1.1.48
  1-(2-carboxyphenylamino)-1-deoxy-D-ribulose 5-phosphate + H(+) = (1S,2R)-1-C-(indol-3-yl)glycerol 3-phosphate + CO2 + H2O [RHEA:23476]
  Evidence for the pathway: by sequence model
Step 5 of 5: Tryptophan synthase alpha chain, gene trpA (OCAR_4478), UniProt B6JCP3, EC 4.2.1.20
  (1S,2R)-1-C-(indol-3-yl)glycerol 3-phosphate + L-serine = D-glyceraldehyde 3-phosphate + L-tryptophan + H2O [RHEA:10532]
  Function: The alpha subunit is responsible for the aldol cleavage of indoleglycerol phosphate to indole and glyceraldehyde 3-phosphate.
  Evidence for the pathway: by sequence model
Step 5 of 5: Tryptophan synthase beta chain, gene trpB (OCAR_4477), UniProt B6JCP2, EC 4.2.1.20
  (1S,2R)-1-C-(indol-3-yl)glycerol 3-phosphate + L-serine = D-glyceraldehyde 3-phosphate + L-tryptophan + H2O [RHEA:10532]
  Cofactors: pyridoxal 5'-phosphate
  Function: The beta subunit is responsible for the synthesis of L-tryptophan from indole and L-serine.
  Evidence for the pathway: by sequence model
